Acetylcholine
Rodentia, Comparative Toxicogenomics Database, MeSH D000109

Effects on cell and tissue processes:
- Acetylcholine results in increased monoatomic ion transport, in Aorta, Endothelium, Vascular (PMID 11191623)
- Acetylcholine affects regulation of membrane potential, in Aorta, Endothelium, Vascular (PMID 11191623)
